Pathway figure: MTOR signaling pathway in KEGG pathway analysis
Paper: 5'-Serial Analysis of Gene Expression studies reveal a transcriptomic switch during fruiting body development in Coprinopsis cinerea. Chi Keung Cheng, et al. BMC Genomics. 2013;14:195-195. PMC3606632, F6
Automatic matches of the figure's words to Homo sapiens gene names (unchecked): MTOR, RICTOR, EIF4B, RHEB, TSC2, EIF4E, BRAF

Caption: The mTOR signaling pathway in KEGG pathway analysis. The mTOR signaling pathway is among the S1-Pri-up-regulated pathways in KEGG analysis. Rheb and ribosomal protein small subunit s6e (red boxes) were identified through 5′-SAGE as DEGs in the S1-Pri stage. Expression of five other components (green boxes) were verified by real-time PCR.
